KCNN4
Organism: Homo sapiens
Identifier: O15554
Protein name: Intermediate conductance calcium-activated potassium channel protein 4

Regulation collected from pathway and interaction resources:
CALM1 (Calmodulin-1) acts on KCNN4 [CellTalkDB, Fantom5, HINT, HPRD, Lit-BM-17, iTALK; PMID 29724949, 10026195]
NME2 (Nucleoside diphosphate kinase B) activates KCNN4 [PhosphoSite, SIGNOR, iPTMnet; PMID 17157250, 18796614]
PRKACA (cAMP-dependent protein kinase catalytic subunit alpha) inhibits KCNN4 [PhosphoSite, SIGNOR, iPTMnet; PMID 10617655, 25274816]
PHPT1 (14 kDa phosphohistidine phosphatase) inhibits KCNN4 [DEPOD, SIGNOR, Wang; PMID 18796614]
Signalling regulators without a cited paper, each activates KCNN4: MTMR6, PRKAB1 [Wang]
AR (Androgen receptor) regulates transcription of KCNN4 [HTRIdb; PMID 20610535]
FOXP3 (Forkhead box protein P3) regulates transcription of KCNN4 [HTRIdb; PMID 20554955]
REST (RE1-silencing transcription factor) represses transcription of KCNN4 [Pavlidis2021, TRRUST, DoRothEA confidence D; PMID 16209944]
hsa-miR-497 targets the mRNA of KCNN4 [miRTarBase; PMID 27531900]
94880 activates KCNN4 [SIGNOR; PMID 18955585]
Phosphorylation at Ser334 by PRKACA [PhosphoSite, SIGNOR; PMID 25274816]
Dephosphorylation at His358 by PHPT1 [DEPOD, SIGNOR; PMID 18796614]
Phosphorylation at His358 by NME2 [PhosphoSite, SIGNOR; PMID 17157250, 18796614]
Binding partners, no direction known: CALM3 [HINT, Lit-BM-17; PMID 10026195, 10880439]; CFTR [IntAct, Lit-BM-17; PMID 27092946]

Intercellular roles and location: intracellular, ion channel, peripheral, plasma membrane, transmembrane, transporter